Geranylgeranyl diphosphate biosynthesis in Methanosarcina mazei (strain ATCC BAA-159 / DSM 3647 / Goe1 / Go1 / JCM 11833 / OCM 88) (Methanosarcina frisia)

Class: Isoprenoid biosynthesis

Sub-pathway: geranylgeranyl diphosphate from farnesyl diphosphate and isopentenyl diphosphate
Step 1 of 1: Geranylgeranyl diphosphate synthase, gene MM_1767, UniProt Q8PW34, EC 2.5.1.29
  isopentenyl diphosphate + (2E,6E)-farnesyl diphosphate = (2E,6E,10E)-geranylgeranyl diphosphate + diphosphate [RHEA:17653]
  Cofactors: Mg(2+)
  Function: Catalyzes the sequential condensation of isopentenyl pyrophosphate with the allylic pyrophosphates to yield geranylgeranyl diphosphate (GGPP) which is a precursor of the ether-linked lipids.
